Reaction: abieta-7,13-diene (MNXM1997) + Reduced flavin (MNXM728242) + O2 (MNXM735438) = Flavin (MNXM729101) + abieta-7,13-dien-18-ol (MNXM731892) + H2O (WATER)
Not balanced or not checked.
Compounds:
- abieta-7,13-diene (MNXM1997; chebi:30232), C20H32, charge 0, SMILES CC(C)C1=CC2=CC[C@H]3C(C)(C)CCC[C@]3(C)[C@H]2CC1
- Reduced flavin (MNXM728242; seedM:cpd21035), C12H11N4O2*, charge 0, SMILES [*]N1C2=CC(C)=C(C)C=C2NC2C(=O)NC(=O)N=C21
- O2 (MNXM735438; chebi:15379), O2, charge 0, SMILES O=O
- Flavin (MNXM729101; seedM:cpd11630), C12H9N4O2*, charge 0, SMILES [*]N1C2=CC(C)=C(C)C=C2N=C2C(=O)NC(=O)N=C21
- abieta-7,13-dien-18-ol (MNXM731892; chebi:29510), C20H32O, charge 0, SMILES CC(C)C1=CC2=CC[C@H]3[C@](C)(CO)CCC[C@]3(C)[C@H]2CC1
- H2O (WATER; mnx:WATER), H2O, charge 0, SMILES [H]O[H]

The same reaction in each source database:
- ModelSEED: O2 + Abietadiene + Reduced flavin = H2O + H+ + Abietol + Flavin

Names: abieta-7,13-diene hydroxylase
EC numbers: 1.14.14.144 (abieta-7,13-diene hydroxylase)
Source identifiers: ModelSEED rxn47328
MetaNetX MNXR187389
